Reaction: 1-14:0-2-lysophosphatidylcholine + (9Z)-octadecenoyl-CoA = Phosphatidylcholine(14:0/18:1(9Z)) + CoA
Not balanced or not checked.
Compounds:
- 1-14:0-2-lysophosphatidylcholine (MNXM1091648; biggM:1agpc140)
- (9Z)-octadecenoyl-CoA (MNXM1364155; chebi:57387), C39H64N7O17P3S, charge -4, SMILES CCCCCCCC/C=C\CCCCCCCC(=O)SCCNC(=O)CCNC(=O)[C@H](O)C(C)(C)COP(=O)([O-])OP(=O)([O-])OC[C@H]1O[C@@H](N2C=NC3=C2N=CN=C3N)[C@H](O)[C@@H]1OP(=O)([O-])[O-]
- Phosphatidylcholine(14:0/18:1(9Z)) (MNXM1093706; biggM:pc1401819Z)
- CoA (MNXM727276; chebi:57287), C21H32N7O16P3S, charge -4, SMILES CC(C)(COP(=O)([O-])OP(=O)([O-])OC[C@H]1O[C@@H](N2C=NC3=C2N=CN=C3N)[C@H](O)[C@@H]1OP(=O)([O-])[O-])[C@@H](O)C(=O)NCCC(=O)NCCS

The same reaction in each source database:
- BiGG: Coenzyme A + Phosphatidylcholine(14:0/18:1(9Z)) = Octadecenoyl-CoA (n-C18:1CoA) + 1-14:0-2-lysophosphatidylcholine

Names: 2-lysophosphatidylcholine O-acyl transferase (14:0/18:1(9Z))

Source identifiers: BiGG LPCAT_MYRS_OLE_sn2_c
MetaNetX MNXR159296
